Allc mouse PMID:11852104
GO-CAM causal activity model. Organism: Mus musculus.
Gene products: Allc

Activities:
1. activity of Allc [direct assay: PMID 11852104]
   is causally upstream of or within response to pH [direct assay: PMID 11852104]

2. activity of Allc [direct assay: PMID 11852104]
   is causally upstream of or within response to calcium ion [direct assay: PMID 11852104]

3. activity of Allc [direct assay: PMID 11852104]
   is causally upstream of or within response to magnesium ion [direct assay: PMID 11852104]

4. activity of Allc [direct assay: PMID 11852104]
   occurs in: liver [PMID 11852104]

5. allantoicase activity, enabled by Allc [direct assay: PMID 11852104]